Reaction: N6,N6,N6-Trimethyl-L-lysine + 2 Protein <=> Protein N6,N6,N6-trimethyl-L-lysine + 2 H2O
KEGG reaction R04313

Equation
N6,N6,N6-Trimethyl-L-lysine + 2 Protein <=> Protein N6,N6,N6-trimethyl-L-lysine + 2 H2O

Compounds
- H2O (C00001, H2O)
- Protein (C00017, C2H4NO2R(C2H2NOR)n)
- N6,N6,N6-Trimethyl-L-lysine (C03793, C9H20N2O2)
- Protein N6,N6,N6-trimethyl-L-lysine (C05546, C10H20N3O2R2)

Substrate-product pairs
- N6,N6,N6-Trimethyl-L-lysine / Protein N6,N6,N6-trimethyl-L-lysine (RC01227)

Pathways
- Lysine degradation (map00310)
- Metabolic pathways (map01100)

Enzymes
- (EC 3.4.-.-)

Comment
- multi-step reaction
